# AmbD (ambD, PA2303)

Organism: Pseudomonas aeruginosa PAO1
Location: Cytoplasmic
General function: oxidation-reduction process
Specific function: oxidoreductase activity

## Gene Ontology
Function: oxidoreductase activity
Process: oxidation-reduction process